EC 2.7.10.1: receptor protein-tyrosine kinase (BRENDA) (part 4 of 17)

Scotet, E.; Houssaint, E. The choice between alternative IIIb and IIIc exons of the FGFR-3 gene is not strictly tissue-specific (1995), Biochim. Biophys. Acta, 1264, 238-242.
Organisms: Homo sapiens
Protein: FGFR3 (P22607)

Superti-Furga, A.; Eich, G.; Bucher, H.U.; Wisser, J.; Giedion, A.; Gitzelmann, R.; Steinmann, B. A glycine 375-to-cysteine substitution in the transmembrane domain of the fibroblast growth factor receptor-3 in a newborn with achondroplasia (1995), Eur. J. Pediatr., 154, 215-219.
Organisms: Homo sapiens
Protein: FGFR3 (P22607)
Variants: Gly375Cys substitution in the transmembrane domain of the fibroblast growth factor receptor-3 in a newborn with achondroplasia
Names used: fibroblast growth factor receptor 3

Tavormina, P.L.; Rimoin, D.L.; Cohn, D.H.; Zhu, Y.Z.; Shiang, R.; Wasmuth, J.J. Another mutation that results in the substitution of an unpaired cysteine residue in the extracellular domain of FGFR3 in thanatophoric dysplasia type I (1995), Hum. Mol. Genet., 4, 2175-2177.
Organisms: Homo sapiens
Protein: FGFR3 (P22607)
Variants: mutation that results in the substitution of an unpaired cysteine residue in the extracellular domain of FGFR3 in thanatophoric dysplasia type I
Names used: fibroblast growth factor receptor 3

Tavormina, P.L.; Shiang, R.; Thompson, L.M.; Zhu, Y.Z.; Wilkin, D.J.; Lachman, R.S.; Wilcox, W.R.; Rimoin, D.L.; Cohn, D.H.; Wasmuth, J.J. Thanatophoric dysplasia (types I and II) caused by distinct mutations in fibroblast growth factor receptor 3 (1995), Nat. Genet., 9, 321-328.
Organisms: Homo sapiens
Protein: FGFR3 (P22607)
Variants: a sporadic mutation causing a Lys650Glu change in the tyrosine kinase domain of FGFR3 is found in 16 of 16 individuals with one type of thanatophoric dysplasia. Of 39 individuals with a second type of thanatophoric dysplasia, 22 have a mutation causing an Arg248Cys change and one has a Ser371Cys substitution, both in the extracellular region of the protein
Names used: fibroblast growth factor receptor 3

Thompson, L.M.; Plummer, S.; Schalling, M.; Altherr, M.R.; Gusella, J.F.; Housman, D.E.; Wasmuth, J.J. A gene encoding a fibroblast growth factor receptor isolated from the Huntington disease gene region of human chromosome 4 (1991), Genomics, 11, 1133-1142.
Organisms: Homo sapiens
Protein: FGFR3 (P22607)
Variants: FGFR3 is a possible candidate for the Huntington disease gene
Names used: fibroblast growth factor receptor 3

Webster, M.K.; Donoghue, D.J. Constitutive activation of fibroblast growth factor receptor 3 by the transmembrane domain point mutation found in achondroplasia (1996), EMBO J., 15, 520-527.
Organisms: Homo sapiens
Protein: FGFR3 (P22607)
Variants: constitutive activation of fibroblast growth factor receptor 3 by the transmembrane domain point mutation found in achondroplasia
Names used: FGFR3; fibroblast growth factor receptor 3

Werner, H.; Woloschak, M.; Adamo, M.; Shen-Orr, Z.; Roberts, C.T., Jr.; LeRoith, D. Developmental regulation of the rat insulin-like growth factor I receptor gene (1989), Proc. Natl. Acad. Sci. USA, 86, 7451-7455.
Organisms: Rattus norvegicus
Protein: Igf1r (P24062)
Names used: insulin-like growth factor I receptor

Du, J.; Delafontaine, P. Inhibition of vascular smooth muscle cell growth through antisense transcription of a rat insulin-like growth factor I receptor cDNA (1995), Circ. Res., 76, 963-972.
Organisms: Rattus norvegicus
Protein: Igf1r (P24062)
Natural substrates and products: inhibition of vascular smooth muscle cell growth through antisense transcription of a rat insulin-like growth factor I receptor cDNA
Variants: inhibition of vascular smooth muscle cell growth through antisense transcription of a rat insulin-like growth factor I receptor cDNA
Names used: insulin-like growth factor I receptor

Kurachi, H.; Jobo, K.; Ohta, M.; Kawasaki, T.; Itoh, N. A new member of the insulin receptor family, insulin receptor-related receptor, is expressed preferentially in the kidney (1992), Biochem. Biophys. Res. Commun., 187, 934-939.
Organisms: Rattus norvegicus
Protein: Igf1r (P24062)
Source tissue: kidney (preferentially expressed in kidney)
Names used: insulin receptor-related receptor; insulin-like growth factor I receptor

Aroian, R.V.; Koga, M.; Mendel, J.E.; Ohshima, Y.; Sternberg, P.W. The let-23 gene necessary for Caenorhabditis elegans vulval induction encodes a tyrosine kinase of the EGF receptor subfamily (1990), Nature, 348, 693-699.
Organisms: Caenorhabditis elegans
Protein: let-23 (P24348)
Natural substrates and products: receptor for the inductive signal required for vulval development
Names used: Let-23 receptor protein-tyrosine kinase

Aroian, R.V.; Lesa, G.M.; Sternberg, P.W. Mutations in the Caenorhabditis elegans let-23 EGFR-like gene define elements important for cell-type specificity and function (1994), EMBO J., 13, 360-366.
Organisms: Caenorhabditis elegans
Protein: let-23 (P24348)
Variants: mutations in the Caenorhabditis elegans let-23 EGFR-like gene
Names used: Let-23 receptor protein-tyrosine kinase

Sakai, T.; Koga, M.; Ohshima, Y. Genomic structure and 5' regulatory regions of the let-23 gene in the nematode C. elegans (1996), J. Mol. Biol., 256, 548-555.
Organisms: Caenorhabditis elegans
Protein: let-23 (P24348)
Natural substrates and products: receptor tyrosine kinase is necessary for the induction of a vulva, survival past the L1 stage, hermaphrodite fertility and for male spicule development
Names used: Let-23 receptor protein-tyrosine kinase

Whitfield, C.W.; Benard, C.; Barnes, T.; Hekimi, S.; Kim, S.K. Basolateral localization of the Caenorhabditis elegans epidermal growth factor receptor in epithelial cells by the PDZ protein LIN-10 (1999), Mol. Biol. Cell, 10, 2087-2100.
Organisms: Caenorhabditis elegans
Protein: let-23 (P24348)
Natural substrates and products: acts through a conserved Ras/MAP kinase signaling pathway to induce vulval differentiation
Source tissue: epithelium (basolateral membrane domain of the epithelial vulval precursor cells); vulva (basolateral membrane domain of the epithelial vulval precursor cells)
Names used: EGF receptor; Let-23 receptor protein-tyrosine kinase

Lamballe, F.; Klein, R.; Barbacid, M. trkC, a new member of the trk family of tyrosine protein kinases, is a receptor for neurotrophin-3 (1991), Cell, 66, 967-979.
Organisms: Sus scrofa
Protein: NTRK3 (P24786)
Natural substrates and products: gp145trkC may play an important role in mediating the neurotrophic effects of NT-3
Source tissue: brain (preferentially expressed in brain, transcripts in the hippocampus, cerebral cortex, and the granular cell layer of the cerebellum)
Post-translational modification: glycoprotein
Molecular weight: 145000 Da
Names used: gp145trkC; NT-3 growth factor receptor

Do, M.S.; Fitzer-Attas, C.; Gubbay, J.; Greenfeld, L.; Feldman, M.; Eisenbach, L. Mouse platelet-derived growth factor alpha receptor: sequence, tissue-specific expression and correlation with metastatic phenotype (1992), Oncogene, 7, 1567-1575.
Organisms: Mus musculus
Protein: Pdgfra (P26618)
Natural substrates and products: possibility that overexpression of PDGF-alpha receptor in high-metastatic clones may contribute to an increase in the capacity of tumor cells to generate metastases in the lung
Source tissue: breast cancer cell line; carcinoma cell line (3LL carcinoma and T10 sarcoma, overexpression of PDGF-alpha receptor in high-metastatic clones); gastric cancer cell; ovarian cancer cell; sarcoma cell line (3LL carcinoma and T10 sarcoma, overexpression of PDGF-alpha receptor in high-metastatic clones)
Names used: alpha platelet-derived growth factor receptor

Wang, C.; Kelly, J.; Bowen-Pope, D.F.; Stiles, C.D. Retinoic acid promotes transcription of the platelet-derived growth factor alpha-receptor gene (1990), Mol. Cell. Biol., 10, 6781-6784.
Organisms: Mus musculus
Protein: Pdgfra (P26618)
Names used: alpha platelet-derived growth factor receptor

Jones, S.D.; Ho, L.; Smith, J.C.; Yordan, C.; Stiles, C.D.; Mercola, M. The Xenopus platelet-derived growth factor alpha receptor: cDNA cloning and demonstration that mesoderm induction establishes the lineage-specific pattern of ligand and receptor gene expression (1993), Dev. Genet., 14, 185-193.
Organisms: Xenopus laevis
Protein: pdgfra (P26619)
Natural substrates and products: ectodermally produced PDGF A may act on the mesoderm during gastrulation and mesoderm induction establishes the tissue pattern of ligand and receptor expression
Source tissue: embryo
Cloning: expression in COS cells
Names used: alpha platelet-derived growth factor receptor; PDGF A

Pasquale, E.B. Identification of chicken embryo kinase 5, a developmentally regulated receptor-type tyrosine kinase of the Eph family (1991), Cell Regul., 2, 523-534.
Organisms: Gallus gallus
Protein: EPHB2 (P28693)
Localisation: membrane (transmembrane protein)
Source tissue: brain (expression of Cek5 in the brain gradually diminishes during embryonic development); embryo (expression of Cek5 in the brain gradually diminishes during embryonic development); muscle (in the skeletal muscle of the thigh a sharp decrease in Cek5 expression is detected at the time of terminal muscle differentiation)
Names used: Cek5; chicken embryo kinase 5; ephrin type-B receptor 2

Sajjadi, F.G.; Pasquale, E.B. Five novel avian Eph-related tyrosine kinases are differentially expressed (1993), Oncogene, 8, 1807-1813.
Organisms: Gallus gallus
Protein: EPHB2 (P28693), EPHA5 (P54755), EPHA4 (Q07496), EPHB5 (Q07497)
Source tissue: brain (Cek5 variant is expressed in the brain, but not in other tissues of the 10-day chick embryo); embryo (Cek5 variant is expressed in the brain, but not in other tissues of the 10-day chick embryo)
Names used: ephrin type-A receptor 4; ephrin type-A receptor 5; ephrin type-B receptor 2; ephrin type-B receptor 5

Lindberg, R.A.; Hunter, T. cDNA cloning and characterization of eck, an epithelial cell receptor protein-tyrosine kinase in the eph/elk family of protein kinases (1990), Mol. Cell. Biol., 10, 6316-6324.
Organisms: Homo sapiens
Protein: EPHA2 (P29317)
Source tissue: cell culture (HeLa cells); epithelium
Names used: ephrin type-A receptor 2; Epithelial cell kinase; protein kinase eck

Sajjadi, F.G.; Pasquale, E.B.; Subramani, S. Identification of a new eph-related receptor tyrosine kinase gene from mouse and chicken that is developmentally regulated and encodes at least two forms of the receptor (1991), New Biol., 3, 769-778.
Organisms: Gallus gallus, Mus musculus
Protein: EPHA3 (P29318) [Gallus gallus]; Epha3 (P29319) [Mus musculus]
Natural substrates and products: may play an important role during development and in signal transduction pathways [Gallus gallus, Mus musculus]
Source tissue: brain (of the embryo) [Gallus gallus, Mus musculus]; embryo (greatest levels of expression occurring in the brain) [Gallus gallus, Mus musculus]
Names used: ephrin type-A receptor 3 [Gallus gallus, Mus musculus]

Boyd, A.W.; Ward, L.D.; Wicks, I.P.; Simpson, R.J.; Salvaris, E.; Wilks, A.; Welch, K.; Loudovaris, M.; Rockman, S.; Busmanis, I. Isolation and characterization of a novel receptor-type protein tyrosine kinase (hek) from a human pre-B cell line (1992), J. Biol. Chem., 267, 3262-3267.
Organisms: Homo sapiens
Protein: EPHA3 (P29320)
Natural substrates and products: ATP + protein tyrosine -> ADP + protein tyrosine phosphate (autophosphorylated on tyrosine and also mediated tyrosine phosphorylation of casein); may have a role in tumorigenesis
Source tissue: breast cancer cell line; carcinoma cell line; cell culture (pre-B cell line LK63); gastric cancer cell; LK63 cell (pre-B cell acute lymphoblastic leukemia cell line LK63); ovarian cancer cell; sarcoma cell line
Post-translational modification: phosphoprotein
Names used: ephrin type-A receptor 3; HEK

Wicks, I.P.; Wilkinson, D.; Salvaris, E.; Boyd, A.W. Molecular cloning of HEK, the gene encoding a receptor tyrosine kinase expressed by human lymphoid tumor cell lines (1992), Proc. Natl. Acad. Sci. USA, 89, 1611-1615.
Organisms: Homo sapiens
Protein: EPHA3 (P29320)
Source tissue: cell culture (pre-B cell line LK63)
Cloning: subcloned into the expression vector CDM8 and transfected into COS cells
Names used: ephrin type-A receptor 3

Chan, J.; Watt, V.M. Eek and erk, new members of the eph subclass of receptor protein-tyrosine kinases (1991), Oncogene, 6, 1057-1061.
Organisms: Homo sapiens
Protein: EPHA8 (P29322), EPHB2 (P29323)
Names used: ephrin type-A receptor 8; ephrin type-B receptor 2

Nagase, T.; Kikuno, R.; Ishikawa, K.; Hirosawa, M.; Ohara, O. Prediction of the coding sequences of unidentified human genes. XVII. The complete sequences of 100 new cDNA clones from brain which code for large proteins in vitro (2000), DNA Res., 7, 143-150.
Organisms: Homo sapiens
Protein: EPHA8 (P29322)
Names used: ephrin type-A receptor 8

Fox, G.M.; Holst, P.L.; Chute, H.T.; Lindberg, R.A.; Janssen, A.M.; Basu, R.; Welcher, A.A. cDNA cloning and tissue distribution of five human EPH-like receptor protein-tyrosine kinases (1995), Oncogene, 10, 897-905.
Organisms: Homo sapiens
Protein: EPHB2 (P29323), EPHA5 (P54756), EPHA4 (P54764), EPHA7 (Q15375)
Source tissue: brain (fetal); brain (fetal brain)
Names used: ephrin type-A receptor 4; ephrin type-A receptor 5; ephrin type-A receptor 7; ephrin type-B receptor 2

Ikegaki, N.; Tang, X.X.; Liu, X.G.; Biegel, J.A.; Allen, C.; Yoshioka, A.; Sulman, E.P.; Brodeur, G.M.; Pleasure, D.E. Molecular characterization and chromosomal localization of DRT (EPHT3): a developmentally regulated human protein-tyrosine kinase gene of the EPH family (1995), Hum. Mol. Genet., 4, 2033-2045.
Organisms: Homo sapiens
Protein: EPHB2 (P29323)
Natural substrates and products: plays a part in human neurogenesis, DRT gene may play a part in neuroblastoma and SCLC tumorigenesis
Source tissue: brain (fetal)
Names used: ephrin type-B receptor 2

Iwase, T.; Tanaka, M.; Suzuki, M.; Naito, Y.; Sugimura, H.; Kino, I. Identification of protein-tyrosine kinase genes preferentially expressed in embryo stomach and gastric cancer (1993), Biochem. Biophys. Res. Commun., 194, 698-705.
Organisms: Homo sapiens
Protein: EPHB2 (P29323)
Natural substrates and products: gene plays important role in embryonic development and carcinogenesis of the stomach
Source tissue: breast cancer cell line; carcinoma cell line; cell culture; embryo (embryo stomach); gastric cancer cell (gastric cancer); LK63 cell; ovarian cancer cell; sarcoma cell line; stomach (embryo stomach and gastric cancer)
Names used: ephrin type-B receptor 2

Tang, X.X.; Pleasure, D.E.; Brodeur, G.M.; Ikegaki, N. A variant transcript encoding an isoform of the human protein tyrosine kinase EPHB2 is generated by alternative splicing and alternative use of polyadenylation signals (1998), Oncogene, 17, 521-526.
Organisms: Homo sapiens
Protein: EPHB2 (P29323)
Names used: ephrin type-B receptor 2

Thanos, C.D.; Goodwill, K.E.; Bowie, J.U. Oligomeric structure of the human EphB2 receptor SAM domain (1999), Science, 283, 833-836.
Organisms: Homo sapiens
Protein: EPHB2 (P29323)
Names used: ephrin type-B receptor 2

Krolewski, J.J.; Dalla-Favera, R. The ltk gene encodes a novel receptor-type protein tyrosine kinase (1991), EMBO J., 10, 2911-2919.
Organisms: Homo sapiens
Protein: LTK (P29376)
Natural substrates and products: tk gene product likely functions as a cell surface receptor for an unidentified cellular growth factor
Localisation: membrane (transmembrane protein containing a transmembrane domain but only a short, or virtually non-existent, extracellular domain)
Names used: leukocyte tyrosine kinase receptor

Maru, Y.; Hirai, H.; Takaku, F. Human ltk: gene structure and preferential expression in human leukemic cells (1990), Oncogene Res., 5, 199-204.
Organisms: Homo sapiens
Protein: LTK (P29376)
Source tissue: leukemia cell (preferentially expressed in leukemias (10 out of 18 cases) with no cell lineage specificity, but none of 17 nonleukemic neoplasms expressed hltk gene)
Names used: leukocyte tyrosine kinase receptor

Toyoshima, H.; Kozutsumi, H.; Maru, Y.; Hagiwara, K.; Furuya, A.; Mioh, H.; Hanai, N.; Takaku, F.; Yazaki, Y.; Hirai, H. Differently spliced cDNAs of human leukocyte tyrosine kinase receptor tyrosine kinase predict receptor proteins with and without a tyrosine kinase domain and a soluble receptor protein (1993), Proc. Natl. Acad. Sci. USA, 90, 5404-5408.
Organisms: Homo sapiens
Protein: LTK (P29376)
Localisation: membrane (unusual membrane protein lacking an extracellular domain); differently spliced cDNAs of human leukocyte tyrosine kinase receptor tyrosine kinase predict receptor proteins with and without a tyrosine kinase domain and a soluble receptor protein
Source tissue: hematopoietic cell; neuron
Names used: leukocyte tyrosine kinase receptor

Janssen, J.W.; Schulz, A.S.; Steenvoorden, A.C.; Schmidberger, M.; Strehl, S.; Ambros, P.F.; Bartram, C.R. A novel putative tyrosine kinase receptor with oncogenic potential (1991), Oncogene, 6, 2113-2120.
Organisms: Homo sapiens
Protein: AXL (P30530)
Natural substrates and products: element of the complex signaling network involved in the control of cell proliferation and differentiation
Names used: tyrosine-protein kinase receptor UFO

O'Bryan, J.P.; Frye, R.A.; Cogswell, P.C.; Neubauer, A.; Kitch, B.; Prokop, C.; Espinosa, R.; Le Beau, M.M.; Earp, H.S.; Liu, E.T. Axl, a transforming gene isolated from primary human myeloid leukemia cells, encodes a novel receptor tyrosine kinase (1991), Mol. Cell. Biol., 11, 5016-5031.
Organisms: Homo sapiens
Protein: AXL (P30530) (patients with chronic myelogenous leukemia)
Source tissue: myeloid leukemia cell
Cloning: overexpression of axl cDNA in NIH 3T3 cells induces neoplastic transformation with the concomitant appearance of a 140-kDa axl tyrosine-phosphorylated protein. Expression of axl cDNA in the baculovirus system results in the expression of the appropriate recombinant protein that is recognized by antiphosphotyrosine antibodies
Names used: tyrosine-protein kinase receptor UFO

Jia, R.; Mayer, B.J.; Hanafusa, T.; Hanafusa, H. A novel oncogene, v-ryk, encoding a truncated receptor tyrosine kinase is transduced into the RPL30 virus without loss of viral sequences (1992), J. Virol., 66, 5975-5987.
Organisms: 
Cloning: avian retrovirus RPL30 []
Names used: tyrosine-protein kinase transforming protein RYK avian retrovirus RPL30 []
Organism: avian retrovirus RPL30 P33497 []

Morgan, W.R.; Greenwald, I. Two novel transmembrane protein tyrosine kinases expressed during Caenorhabditis elegans hypodermal development (1993), Mol. Cell. Biol., 13, 7133-7143.
Organisms: Caenorhabditis elegans
Protein: kin-15 (P34891), kin-16 (P34892)
Natural substrates and products: may be specifically involved in cell-cell interactions regulating cell fusions that generate the hypodermis during postembryonic development
Localisation: membrane (transmembrane protein)
Source tissue: hypodermis (expressed during postembryonic development in the large hypodermal syncytium)
Names used: receptor-like tyrosine-protein kinase kin-15; receptor-like tyrosine-protein kinase kin-16

Stacker, S.A.; Hovens, C.M.; Vitali, A.; Pritchard, M.A.; Baker, E.; Sutherland, G.R.; Wilks, A.F. Molecular cloning and chromosomal localisation of the human homologue of a receptor related to tyrosine kinases (RYK) (1993), Oncogene, 8, 1347-1356.
Organisms: Homo sapiens
Protein: RYK (P34925)
Localisation: membrane (transmembrane protein)
Source tissue: hepatoma cell
Cloning: cDNA cloned from an interleukin 1-stimulated hepatoma cDNA library
Names used: tyrosine-protein kinase RYK

Tamagnone, L.; Partanen, J.; Armstrong, E.; Lasota, J.; Ohgami, K.; Tazunoki, T.; LaForgia, S.; Huebner, K.; Alitalo, K. The human ryk cDNA sequence predicts a protein containing two putative transmembrane segments and a tyrosine kinase catalytic domain (1993), Oncogene, 8, 2009-2014.
Organisms: Homo sapiens
Protein: RYK (P34925)
Localisation: membrane (transmembrane protein)
Names used: tyrosine-protein kinase RYK

Wang, X.C.; Katso, R.; Butler, R.; Hanby, A.M.; Poulsom, R.; Jones, T.; Sheer, D.; Ganesan, T.S. H-RYK, an unusual receptor kinase: isolation and analysis of expression in ovarian cancer (1996), Mol. Med., 2, 189-203.
Organisms: Homo sapiens
Protein: RYK (P34925)
Natural substrates and products: may be involved in tumor progression of epithelial ovarian cancer
Source tissue: breast cancer cell line; carcinoma cell line; gastric cancer cell; LK63 cell; ovarian cancer cell (epithelial ovarian cancer); sarcoma cell line
Names used: tyrosine-protein kinase RYK

Iwamoto, T.; Taniguchi, M.; Asai, N.; Ohkusu, K.; Nakashima, I.; Takahashi, M. cDNA cloning of mouse ret proto-oncogene and its sequence similarity to the cadherin superfamily (1993), Oncogene, 8, 1087-1091.
Organisms: Mus musculus
Protein: Ret (P35546)
Localisation: membrane (transmembrane protein); membrane (the extracellular domain contains a cadherin-related sequence, important for Ca(2+)-dependent homophilic binding of cadherins)
Names used: proto-oncogene tyrosine-protein kinase receptor ret

Partanen, J.; Armstrong, E.; Makela, T.P.; Korhonen, J.; Sandberg, M.; Renkonen, R.; Knuutila, S.; Huebner, K.; Alitalo, K. A novel endothelial cell surface receptor tyrosine kinase with extracellular epidermal growth factor homology domains (1992), Mol. Cell. Biol., 12, 1698-1707.
Organisms: Homo sapiens
Protein: TIE1 (P35590)
Localisation: membrane (transmembrane protein with extracellular epidermal growth factor homology domains)
Source tissue: cell culture (expression of the tie gene is restricted in some cell lines: large amounts of tie mRNA are detected in endothelial cell lines and in some myeloid leukemia cell lines with erythroid and megakaryoblastoid characteristics); endothelium (endothelial cell surface receptor tyrosine kinase)
Names used: tyrosine-protein kinase receptor Tie-1

Barker, P.A.; Lomen-Hoerth, C.; Gensch, E.M.; Meakin, S.O.; Glass, D.J.; Shooter, E.M. Tissue-specific alternative splicing generates two isoforms of the trkA receptor (1993), J. Biol. Chem., 268, 15150-15157.
Organisms: Rattus norvegicus
Protein: Ntrk1 (P35739)
Natural substrates and products: signal transducing receptor for nerve growth factor
Source tissue: cell culture (PC12 cells)
Names used: high affinity nerve growth factor receptor

Meakin, S.O.; Suter, U.; Drinkwater, C.C.; Welcher, A.A.; Shooter, E.M. The rat trk protooncogene product exhibits properties characteristic of the slow nerve growth factor receptor (1992), Proc. Natl. Acad. Sci. USA, 89, 2374-2378.
Organisms: Rattus norvegicus
Protein: Ntrk1 (P35739)
Names used: high affinity nerve growth factor receptor

Aprelikova, O.; Pajusola, K.; Partanen, J.; Armstrong, E.; Alitalo, R.; Bailey, S.K.; McMahon, J.; Wasmuth, J.; Huebner, K.; Alitalo, K. FLT4, a novel class III receptor tyrosine kinase in chromosome 5q33-qter (1992), Cancer Res., 52, 746-748.
Organisms: Homo sapiens
Protein: FLT4 (P35916)
Natural substrates and products: receptors for at least two hematopoietic growth factors: the stem cell factor and the colony-stimulating factor 1
Source tissue: heart; kidney; lung; placenta
Cloning: cloning of a partial complementary DNA for FLT4
Names used: FLT4; vascular endothelial growth factor receptor 3

Galland, F.; Karamysheva, A.; Pebusque, M.J.; Borg, J.P.; Rottapel, R.; Dubreuil, P.; Rosnet, O.; Birnbaum, D. The FLT4 gene encodes a transmembrane tyrosine kinase related to the vascular endothelial growth factor receptor (1993), Oncogene, 8, 1233-1240.
Organisms: Homo sapiens
Protein: FLT4 (P35916)
Molecular weight: 170000 Da
Cloning: expression in COS-7 cells
Names used: vascular endothelial growth factor receptor 3

Pajusola, K.; Aprelikova, O.; Korhonen, J.; Kaipainen, A.; Pertovaara, L.; Alitalo, R.; Alitalo, K. FLT4 receptor tyrosine kinase contains seven immunoglobulin-like loops and is expressed in multiple human tissues and cell lines (1992), Cancer Res., 52, 5738-5743.
Organisms: Homo sapiens
Protein: FLT4 (P35916)
Source tissue: cell culture (Wilms' tumor cell line, a retinoblastoma cell line, and a nondifferentiated teratocarcinoma cell line express FLT4. Differentiated teratocarcinoma cells are negative); fetus (spleen, brain intermediate zone, and lung showing the highest levels of activity); lung (bronchial epithelial cells of fetal lung)
Post-translational modification: glycoprotein (extracellular domain of FLT4 consists of 7 immunoglobulin-like loops, including 12 potential glycosylation sites)
Names used: FLT4 receptor tyrosine kinase; vascular endothelial growth factor receptor 3

Finnerty, H.; Kelleher, K.; Morris, G.E.; Bean, K.; Merberg, D.M.; Kriz, R.; Morris, J.C.; Sookdeo, H.; Turner, K.J.; Wood, C.R. Molecular cloning of murine FLT and FLT4 (1993), Oncogene, 8, 2293-2298.
Organisms: Homo sapiens, Mus musculus
Protein: KDR (P35968) [Homo sapiens]; Flt4 (P35917) [Mus musculus]
Names used: vascular endothelial growth factor receptor 2 [Homo sapiens]; vascular endothelial growth factor receptor 3 [Mus musculus]

Matthews, W.; Jordan, C.T.; Gavin, M.; Jenkins, N.A.; Copeland, N.G.; Lemischka, I.R. A receptor tyrosine kinase cDNA isolated from a population of enriched primitive hematopoietic cells and exhibiting close genetic linkage to c-kit (1991), Proc. Natl. Acad. Sci. USA, 88, 9026-9030.
Organisms: Mus musculus
Protein: Kdr (P35918)
Source tissue: hematopoietic cell (primitive and more mature hematopoietic cells)
Names used: fetal liver kinase 1; Flk-1; vascular endothelial growth factor receptor 2

Millauer, B.; Wizigmann-Voos, S.; Schnurch, H.; Martinez, R.; Moller, N.P.; Risau, W.; Ullrich, A. High affinity VEGF binding and developmental expression suggest Flk-1 as a major regulator of vasculogenesis and angiogenesis (1993), Cell, 72, 835-846.
Organisms: Mus musculus
Protein: Kdr (P35918)
Natural substrates and products: Flk-1 as a major regulator of vasculogenesis and angiogenesis
Names used: vascular endothelial growth factor receptor 2

Oelrichs, R.B.; Reid, H.H.; Bernard, O.; Ziemiecki, A.; Wilks, A.F. NYK/FLK-1: a putative receptor protein tyrosine kinase isolated from E10 embryonic neuroepithelium is expressed in endothelial cells of the developing embryo (1993), Oncogene, 8, 11-18.
Organisms: Mus musculus
Protein: Kdr (P35918)
Source tissue: embryo (mouse day 10 embryonic neuroepithelium and day 18 embryonic colon. Endothelial cells within the embryonic lung, spleen, liver and metanephros); heart; kidney; lung; muscle (skeletal muscle); nerve plexus (which surrounds the developing neuroepithelium)
Names used: NYK/FLK-1; vascular endothelial growth factor receptor 2

Patterson, C.; Perrella, M.A.; Hsieh, C.M.; Yoshizumi, M.; Lee, M.E.; Haber, E. Cloning and functional analysis of the promoter for KDR/flk-1, a receptor for vascular endothelial growth factor (1995), J. Biol. Chem., 270, 23111-23118.
Organisms: Homo sapiens, Mus musculus
Protein: KDR (P35968) [Homo sapiens]; Kdr (P35918) [Mus musculus]
Names used: vascular endothelial growth factor receptor 2 [Mus musculus, Homo sapiens]

Quinn, T.P.; Peters, K.G.; De Vries, C.; Ferrara, N.; Williams, L.T. Fetal liver kinase 1 is a receptor for vascular endothelial growth factor and is selectively expressed in vascular endothelium (1993), Proc. Natl. Acad. Sci. USA, 90, 7533-7537.
Organisms: Mus musculus
Protein: Kdr (P35918)
Natural substrates and products: may play a role in vascular development and regulation of vascular permeability
Localisation: membrane (transmembrane protein)
Source tissue: embryo (restricted to the vascular endothelium and the umbilical cord stroma); endothelium (selectively expressed in vascular endothelium)
Names used: fetal liver kinase 1; Flk-1; vascular endothelial growth factor receptor 2

Terman, B.I.; Carrion, M.E.; Kovacs, E.; Rasmussen, B.A.; Eddy, R.L.; Shows, T.B. Identification of a new endothelial cell growth factor receptor tyrosine kinase (1991), Oncogene, 6, 1677-1683.
Organisms: Homo sapiens
Protein: KDR (P35968)
Source tissue: endothelium
Names used: vascular endothelial growth factor receptor 2

Terman, B.I.; Dougher-Vermazen, M.; Carrion, M.E.; Dimitrov, D.; Armellino, D.C.; Gospodarowicz, D.; Bohlen, P. Identification of the KDR tyrosine kinase as a receptor for vascular endothelial cell growth factor (1992), Biochem. Biophys. Res. Commun., 187, 1579-1586.
Organisms: Homo sapiens
Protein: KDR (P35968)
Natural substrates and products: enzyme is a receptor for vascular endothelial cell growth factor
Names used: vascular endothelial growth factor receptor 2

Choi, K.; Wall, C.; Hanratty, R.; Keller, G. Isolation of a gene encoding a novel receptor tyrosine kinase from differentiated embryonic stem cells (1994), Oncogene, 9, 1261-1266.
Organisms: Homo sapiens
Protein: KDR (P35968)
Localisation: membrane (transmembrane protein)
Source tissue: embryo (embryonic stem cells)
Names used: embryonic receptor kinase; EmRK2; vascular endothelial growth factor receptor 2; vascular endothelial growth factor receptor-1; VEGF receptor-1

Kondo, K.; Hiratsuka, S.; Subbalakshmi, E.; Matsushime, H.; Shibuya, M. Genomic organization of the flt-1 gene encoding for vascular endothelial growth factor (VEGF) receptor-1 suggests an intimate evolutionary relationship between the 7-Ig and the 5-Ig tyrosine kinase receptors (1998), Gene, 208, 297-305.
Organisms: Mus musculus
Protein: Flt1 (P35969)

Rosnet, O.; Mattei, M.G.; Marchetto, S.; Birnbaum, D. Isolation and chromosomal localization of a novel FMS-like tyrosine kinase gene (1991), Genomics, 9, 380-385.
Organisms: Homo sapiens
Protein: FLT3 (P36888)
Names used: FL cytokine receptor

Rosnet, O.; Schiff, C.; Pebusque, M.J.; Marchetto, S.; Tonnelle, C.; Toiron, Y.; Birg, F.; Birnbaum, D. Human FLT3/FLK2 gene: cDNA cloning and expression in hematopoietic cells (1993), Blood, 82, 1110-1119.
Organisms: Homo sapiens
Protein: FLT3 (P36888)
Source tissue: B-cell
Names used: FL cytokine receptor

Small, D.; Levenstein, M.; Kim, E.; Carow, C.; Amin, S.; Rockwell, P.; Witte, L.; Burrow, C.; Ratajczak, M.Z.; Gewirtz, A.M.; et al. STK-1, the human homolog of Flk-2/Flt-3, is selectively expressed in CD34+ human bone marrow cells and is involved in the proliferation of early progenitor/stem cells (1994), Proc. Natl. Acad. Sci. USA, 91, 459-463.
Organisms: Homo sapiens
Protein: FLT3 (P36888)
Natural substrates and products: involved in the proliferation of early progenitor/stem cells
Source tissue: bone marrow (selectively expressed in CD34+ human bone marrow cells); hematopoietic cell
Names used: FL cytokine receptor; stem cell tyrosine kinase 1; STK-1

Cooke, M.P.; Perlmutter, R.M. Expression of a novel form of the fyn proto-oncogene in hematopoietic cells (1989), New Biol., 1, 66-74.
Organisms: Homo sapiens
Protein: FLT3 (P36888)
Natural substrates and products: enzyme is implicated in control of cell growth
Localisation: membrane
Names used: FL cytokine receptor

Seykora, J.T.; Mei, L.; Dotto, G.P.; Stein, P.L. Srcasm: a novel Src activating and signaling molecule (2002), J. Biol. Chem., 277, 2812-2822.
Organisms: Homo sapiens
Protein: FLT3 (P36888)
Natural substrates and products: Srcasm may help promote Src family kinase signaling in cells
Localisation: membrane (contains a VHS membrane association domain)
Names used: FL cytokine receptor; Srcasm

Timson Gauen, L.K.; Linder, M.E.; Shaw, A.S. Multiple features of the p59fyn src homology 4 domain define a motif for immune-receptor tyrosine-based activation motif (ITAM) binding and for plasma membrane localization (1996), J. Cell Biol., 133, 1007-1015.
Organisms: Homo sapiens
Protein: FLT3 (P36888)
Localisation: membrane (Gly2, Cys3, Lys7, and Lys9 are required for plasma membrane targeting of p59fyn)
Post-translational modification: lipoprotein (Gly2, Cys3, Lys7, and Lys9 are required for efficient binding of p59fyn to the TCR and for efficient fatty acylation, myristoylation at Gly2 and palmitoylation at Cys3)
Names used: FL cytokine receptor; tyrosine kinase p59fyn

Wolven, A.; Okamura, H.; Rosenblatt, Y.; Resh, M.D. Palmitoylation of p59fyn is reversible and sufficient for plasma membrane association (1997), Mol. Biol. Cell, 8, 1159-1173.
Organisms: Homo sapiens
Protein: FLT3 (P36888)
Localisation: membrane (palmitoylation of p59fyn is reversible and sufficient for plasma membrane association)
Post-translational modification: lipoprotein (palmitoylation of p59fyn is reversible and sufficient for plasma membrane association)
Names used: FL cytokine receptor